Curated chemical-gene interactions, Comparative Toxicogenomics Database
Organism: Mus musculus

Interactions in context:
- P2RY12 affects the susceptibility to the compound (PMID 14597584)

Compound: BnSO(2)-D-Arg-Gly-Arg-ketothiazole (MeSH C400786)
